Regulon: PaaR regulon
Organism: Cupriavidus taiwanensis
Source: RegPrecise 3
Regulator type: Transcription factor
Regulation mode: repressor
Size: 11 genes in 3 operons
Method: comparative genomics reconstruction; positions are relative to the first gene's start codon
Biological process: Phenylacetic acid degradation
Effector: Phenylacetyl-CoA
Regulator family: TetR
Regulator locus tag: RALTA_A2979
Regulog: PaaR - Ralstonia

Regulated operons:
Operon paaG
  Site: ATTAACCGACCGATCGGTTGGT at -31 (score 6.6)
  paaG (RALTA_A0085): Enoyl-CoA hydratase (EC 4.2.1.17)
Operon paaF-paaY-paaK
  Site: GCCGACCGACTGGTCGGTTTAT at -89 (score 5.7)
  paaF (RALTA_A2763): Enoyl-CoA hydratase (EC 4.2.1.17)
  paaY (RALTA_A2764): thioesterase superfamily protein
  paaK (RALTA_A2765): Phenylacetate-coenzyme A ligase (EC 6.2.1.30)
Operon paaA-paaB-paaC-paaD-paaE-paaW-paaR
  Site: ATTGACCGACCGGTCGGCTTAT at -83 (score 6.2)
  paaA (RALTA_A2973): Phenylacetate-CoA oxygenase, PaaA subunit
  paaB (RALTA_A2974): Phenylacetate-CoA oxygenase, PaaB subunit
  paaC (RALTA_A2975): Phenylacetate-CoA oxygenase, PaaC subunit
  paaD (RALTA_A2976): Phenylacetate-CoA oxygenase, PaaD subunit
  paaE (RALTA_A2977): Probable phenylacetic acid degradation NADH oxidoreductase paaE (EC 1.-.-.-)
  paaW (RALTA_A2978): Protein of unknown function DUF3658/DUF1835
  paaR (RALTA_A2979): Transcriptional regulator of phenylacetic acid degradation, TetR family
